Pathway figure: Cell biology of Parkinson’s disease
Paper: The cell biology of Parkinson’s disease. Nikhil Panicker, et al. J Cell Biol. 2021 Apr 5;220(4):e202012095. PMC8103423, F4
Possible Homo sapiens genes, matched automatically to the figure's text: LRRK2, CD36, FYN, NLRP3, IL1B, PLG, IL13, LAG3, PINK1
Possible Mus musculus genes, matched automatically to the figure's text: Lrrk2, Cd36, Fyn, da, Nlrp3, Plg, Il13, Lag3, Gh, Pink1

Caption: Non-autonomous signaling pathways in PD. (A) Hyperactivated microglia, reactive A1 astrocytes, and cytotoxic T cells can independently or cooperatively act to mediate DA neuron death in PD. (B) α-Syn oligomers or aggregates released from dysfunctional DA neurons can activate the NF-κB pathway in microglia. LRRK2 may play a role in this process. This results in a pro-inflammatory cytokine response. Endocytosed α-syn oligomers or PFFs can also mediate mitochondrial dysfunction, resulting in the production of mitochondria-derived reactive oxygen species (mitoROS), which activates the NLRP3 inflammasome, resulting in IL-1β processing and secretion. Microglia-released pro-inflammatory cytokines and ROSs can directly elicit DA neuron death. Parkin/PINK1 signaling dampens inflammasome activation by preventing mitoROS release. (C) Activated microglia can produce IL-1α, TNF-α, and C1Q to elicit the formation of reactive A1 astrocytes, which directly kill neurons via an unknown mechanism. (D) Aberrant auto-processing of α-syn in DA neurons can result in the generation of α-syn antigenic epitopes, which, when presented by MHC class I molecules, can drive autoimmune cytotoxic T cell responses that result in DA neuron death.
